Relations of Homo sapiens PPP1R17 in Comparative Toxicogenomics Database, through Pathway Commons
This database curates links between chemicals and genes. Its gene-to-gene pairs are inferred by rule, often only because both genes are linked to the same chemical, so the cited papers may not show a direct effect.

PPP1R17 has its expression controlled by NOG [PMID 27188386].
PPP1R17 is affected by 5-fluorouracil [PMID 16803524]; all-trans-retinoic acid [PMID 21934132]; antimycin A [PMID 33512557]; benzene [PMID 19162166]; benzo[a]pyrene [PMID 27901495]; bis(2-ethylhexyl) phthalate [PMID 31163220]; carbamazepine [PMID 25979313]; cisplatin [PMID 16803524]; deguelin [PMID 33512557]; dorsomorphin [PMID 27188386]; mercury dibromide [PMID 26272509, 27188386]; permethrin [PMID 37047231]; protein kinase inhibitor [PMID 28003376]; pyrimidifen [PMID 33512557]; rotenone [PMID 33512557]; tebufenpyrad [PMID 33512557]; thifluzamide [PMID 33512557]; trichostatin A [PMID 24935251]; valproic acid [PMID 23179753, 24383497, 25979313, 26272509, 27188386].